azoxystrobin (part 1 of 3)
Rattus norvegicus, Comparative Toxicogenomics Database, MeSH C087670

Azoxystrobin results in increased phosphorylation of protein:
- Acaca (PMID 24726979)

Interactions in context:
- [azoxystrobin co-treated with 2-chloro-N-(4-chlorobiphenyl-2-yl)nicotinamide co-treated with Chlorpyrifos co-treated with Glyphosate co-treated with imidacloprid co-treated with Thiabendazole] results in increased methylation of 1700012B07RIKL gene (PMID 33854195)
- dorsomorphin inhibits the reaction [azoxystrobin results in increased phosphorylation of ACACA protein] (PMID 24726979)
- [azoxystrobin co-treated with 2-chloro-N-(4-chlorobiphenyl-2-yl)nicotinamide co-treated with Chlorpyrifos co-treated with Glyphosate co-treated with imidacloprid co-treated with Thiabendazole] results in increased methylation of ACOT2 gene (PMID 33854195)
- [azoxystrobin co-treated with 2-chloro-N-(4-chlorobiphenyl-2-yl)nicotinamide co-treated with Chlorpyrifos co-treated with Glyphosate co-treated with imidacloprid co-treated with Thiabendazole] results in decreased expression of ACOT4 mRNA (PMID 33854195)
- [azoxystrobin co-treated with 2-chloro-N-(4-chlorobiphenyl-2-yl)nicotinamide co-treated with Chlorpyrifos co-treated with Glyphosate co-treated with imidacloprid co-treated with Thiabendazole] results in decreased expression of ACY1 mRNA (PMID 33854195)
- [azoxystrobin co-treated with 2-chloro-N-(4-chlorobiphenyl-2-yl)nicotinamide co-treated with Chlorpyrifos co-treated with Glyphosate co-treated with imidacloprid co-treated with Thiabendazole] results in increased methylation of ADAM15 gene (PMID 33854195)
- [azoxystrobin co-treated with 2-chloro-N-(4-chlorobiphenyl-2-yl)nicotinamide co-treated with Chlorpyrifos co-treated with Glyphosate co-treated with imidacloprid co-treated with Thiabendazole] results in increased methylation of ADAMTSL3 gene (PMID 33854195)
- [azoxystrobin co-treated with 2-chloro-N-(4-chlorobiphenyl-2-yl)nicotinamide co-treated with Chlorpyrifos co-treated with Glyphosate co-treated with imidacloprid co-treated with Thiabendazole] results in increased expression of ADCY6 mRNA (PMID 33854195)
- [azoxystrobin co-treated with 2-chloro-N-(4-chlorobiphenyl-2-yl)nicotinamide co-treated with Chlorpyrifos co-treated with Glyphosate co-treated with imidacloprid co-treated with Thiabendazole] results in decreased expression of ADRM1 mRNA (PMID 33854195)
- [azoxystrobin co-treated with 2-chloro-N-(4-chlorobiphenyl-2-yl)nicotinamide co-treated with Chlorpyrifos co-treated with Glyphosate co-treated with imidacloprid co-treated with Thiabendazole] results in decreased expression of AFP mRNA (PMID 33854195)
- [azoxystrobin co-treated with 2-chloro-N-(4-chlorobiphenyl-2-yl)nicotinamide co-treated with Chlorpyrifos co-treated with Glyphosate co-treated with imidacloprid co-treated with Thiabendazole] results in decreased expression of AGT mRNA (PMID 33854195)
- [azoxystrobin co-treated with 2-chloro-N-(4-chlorobiphenyl-2-yl)nicotinamide co-treated with Chlorpyrifos co-treated with Glyphosate co-treated with imidacloprid co-treated with Thiabendazole] results in decreased methylation of AIG1 gene (PMID 33854195)
- [azoxystrobin co-treated with 2-chloro-N-(4-chlorobiphenyl-2-yl)nicotinamide co-treated with Chlorpyrifos co-treated with Glyphosate co-treated with imidacloprid co-treated with Thiabendazole] results in increased expression of AKAP8 mRNA (PMID 33854195)
- [azoxystrobin co-treated with 2-chloro-N-(4-chlorobiphenyl-2-yl)nicotinamide co-treated with Chlorpyrifos co-treated with Glyphosate co-treated with imidacloprid co-treated with Thiabendazole] results in increased expression of AKAP8L mRNA (PMID 33854195)
- [azoxystrobin co-treated with 2-chloro-N-(4-chlorobiphenyl-2-yl)nicotinamide co-treated with Chlorpyrifos co-treated with Glyphosate co-treated with imidacloprid co-treated with Thiabendazole] results in decreased expression of ALDH9A1 mRNA (PMID 33854195)
- [azoxystrobin co-treated with 2-chloro-N-(4-chlorobiphenyl-2-yl)nicotinamide co-treated with Chlorpyrifos co-treated with Glyphosate co-treated with imidacloprid co-treated with Thiabendazole] results in decreased expression of ALG2 mRNA (PMID 33854195)
- [azoxystrobin co-treated with 2-chloro-N-(4-chlorobiphenyl-2-yl)nicotinamide co-treated with Chlorpyrifos co-treated with Glyphosate co-treated with imidacloprid co-treated with Thiabendazole] results in decreased expression of ANGPTL4 mRNA (PMID 33854195)
- [azoxystrobin co-treated with 2-chloro-N-(4-chlorobiphenyl-2-yl)nicotinamide co-treated with Chlorpyrifos co-treated with Glyphosate co-treated with imidacloprid co-treated with Thiabendazole] results in increased expression of ANKS3 mRNA (PMID 33854195)
- [azoxystrobin co-treated with 2-chloro-N-(4-chlorobiphenyl-2-yl)nicotinamide co-treated with Chlorpyrifos co-treated with Glyphosate co-treated with imidacloprid co-treated with Thiabendazole] results in decreased expression of ANXA11 mRNA (PMID 33854195)
- [azoxystrobin co-treated with 2-chloro-N-(4-chlorobiphenyl-2-yl)nicotinamide co-treated with Chlorpyrifos co-treated with Glyphosate co-treated with imidacloprid co-treated with Thiabendazole] results in increased expression of APLF mRNA (PMID 33854195)
- [azoxystrobin co-treated with 2-chloro-N-(4-chlorobiphenyl-2-yl)nicotinamide co-treated with Chlorpyrifos co-treated with Glyphosate co-treated with imidacloprid co-treated with Thiabendazole] results in increased expression of APOF mRNA (PMID 33854195)
- [azoxystrobin co-treated with 2-chloro-N-(4-chlorobiphenyl-2-yl)nicotinamide co-treated with Chlorpyrifos co-treated with Glyphosate co-treated with imidacloprid co-treated with Thiabendazole] results in increased expression of ARF2 mRNA (PMID 33854195)
- [azoxystrobin co-treated with 2-chloro-N-(4-chlorobiphenyl-2-yl)nicotinamide co-treated with Chlorpyrifos co-treated with Glyphosate co-treated with imidacloprid co-treated with Thiabendazole] results in decreased methylation of ARPC1A gene (PMID 33854195)
- [azoxystrobin co-treated with 2-chloro-N-(4-chlorobiphenyl-2-yl)nicotinamide co-treated with Chlorpyrifos co-treated with Glyphosate co-treated with imidacloprid co-treated with Thiabendazole] results in increased expression of ASB7 mRNA (PMID 33854195)
- [azoxystrobin co-treated with 2-chloro-N-(4-chlorobiphenyl-2-yl)nicotinamide co-treated with Chlorpyrifos co-treated with Glyphosate co-treated with imidacloprid co-treated with Thiabendazole] results in decreased expression of ASS1 mRNA (PMID 33854195)
- [azoxystrobin co-treated with 2-chloro-N-(4-chlorobiphenyl-2-yl)nicotinamide co-treated with Chlorpyrifos co-treated with Glyphosate co-treated with imidacloprid co-treated with Thiabendazole] results in increased expression of ATOSA mRNA (PMID 33854195)
- [azoxystrobin co-treated with 2-chloro-N-(4-chlorobiphenyl-2-yl)nicotinamide co-treated with Chlorpyrifos co-treated with Glyphosate co-treated with imidacloprid co-treated with Thiabendazole] results in decreased expression of ATP5MC1 mRNA (PMID 33854195)
- [azoxystrobin co-treated with 2-chloro-N-(4-chlorobiphenyl-2-yl)nicotinamide co-treated with Chlorpyrifos co-treated with Glyphosate co-treated with imidacloprid co-treated with Thiabendazole] results in decreased expression of ATP6V0D1 mRNA (PMID 33854195)
- [azoxystrobin co-treated with 2-chloro-N-(4-chlorobiphenyl-2-yl)nicotinamide co-treated with Chlorpyrifos co-treated with Glyphosate co-treated with imidacloprid co-treated with Thiabendazole] results in decreased expression of BAG3 mRNA (PMID 33854195)
- [azoxystrobin co-treated with 2-chloro-N-(4-chlorobiphenyl-2-yl)nicotinamide co-treated with Chlorpyrifos co-treated with Glyphosate co-treated with imidacloprid co-treated with Thiabendazole] results in decreased expression of BANP mRNA (PMID 33854195)
- [azoxystrobin co-treated with 2-chloro-N-(4-chlorobiphenyl-2-yl)nicotinamide co-treated with Chlorpyrifos co-treated with Glyphosate co-treated with imidacloprid co-treated with Thiabendazole] results in increased expression of BCL9 mRNA (PMID 33854195)
- [azoxystrobin co-treated with 2-chloro-N-(4-chlorobiphenyl-2-yl)nicotinamide co-treated with Chlorpyrifos co-treated with Glyphosate co-treated with imidacloprid co-treated with Thiabendazole] results in decreased expression of BHMT mRNA (PMID 33854195)
- [azoxystrobin co-treated with 2-chloro-N-(4-chlorobiphenyl-2-yl)nicotinamide co-treated with Chlorpyrifos co-treated with Glyphosate co-treated with imidacloprid co-treated with Thiabendazole] results in decreased expression of C1QC mRNA (PMID 33854195)
- [azoxystrobin co-treated with 2-chloro-N-(4-chlorobiphenyl-2-yl)nicotinamide co-treated with Chlorpyrifos co-treated with Glyphosate co-treated with imidacloprid co-treated with Thiabendazole] results in increased expression of CAMK2G mRNA (PMID 33854195)
- [azoxystrobin co-treated with 2-chloro-N-(4-chlorobiphenyl-2-yl)nicotinamide co-treated with Chlorpyrifos co-treated with Glyphosate co-treated with imidacloprid co-treated with Thiabendazole] results in decreased expression of CAP1 mRNA (PMID 33854195)
- [azoxystrobin co-treated with 2-chloro-N-(4-chlorobiphenyl-2-yl)nicotinamide co-treated with Chlorpyrifos co-treated with Glyphosate co-treated with imidacloprid co-treated with Thiabendazole] results in increased expression of CAPS2 mRNA (PMID 33854195)
- [azoxystrobin co-treated with 2-chloro-N-(4-chlorobiphenyl-2-yl)nicotinamide co-treated with Chlorpyrifos co-treated with Glyphosate co-treated with imidacloprid co-treated with Thiabendazole] results in decreased expression of CBS mRNA (PMID 33854195)
- [azoxystrobin co-treated with 2-chloro-N-(4-chlorobiphenyl-2-yl)nicotinamide co-treated with Chlorpyrifos co-treated with Glyphosate co-treated with imidacloprid co-treated with Thiabendazole] results in increased expression of CCDC125 mRNA (PMID 33854195)
- [azoxystrobin co-treated with 2-chloro-N-(4-chlorobiphenyl-2-yl)nicotinamide co-treated with Chlorpyrifos co-treated with Glyphosate co-treated with imidacloprid co-treated with Thiabendazole] results in increased expression of CCNL1 mRNA (PMID 33854195)
- [azoxystrobin co-treated with 2-chloro-N-(4-chlorobiphenyl-2-yl)nicotinamide co-treated with Chlorpyrifos co-treated with Glyphosate co-treated with imidacloprid co-treated with Thiabendazole] results in decreased expression of CDKN1A mRNA (PMID 33854195)
- [azoxystrobin co-treated with 2-chloro-N-(4-chlorobiphenyl-2-yl)nicotinamide co-treated with Chlorpyrifos co-treated with Glyphosate co-treated with imidacloprid co-treated with Thiabendazole] results in decreased expression of CEBPD mRNA (PMID 33854195)
- [azoxystrobin co-treated with 2-chloro-N-(4-chlorobiphenyl-2-yl)nicotinamide co-treated with Chlorpyrifos co-treated with Glyphosate co-treated with imidacloprid co-treated with Thiabendazole] results in increased expression of CEP85 mRNA (PMID 33854195)
- [azoxystrobin co-treated with 2-chloro-N-(4-chlorobiphenyl-2-yl)nicotinamide co-treated with Chlorpyrifos co-treated with Glyphosate co-treated with imidacloprid co-treated with Thiabendazole] results in decreased expression of CERK mRNA (PMID 33854195)
- [azoxystrobin co-treated with 2-chloro-N-(4-chlorobiphenyl-2-yl)nicotinamide co-treated with Chlorpyrifos co-treated with Glyphosate co-treated with imidacloprid co-treated with Thiabendazole] results in decreased expression of CFB mRNA (PMID 33854195)
- [azoxystrobin co-treated with 2-chloro-N-(4-chlorobiphenyl-2-yl)nicotinamide co-treated with Chlorpyrifos co-treated with Glyphosate co-treated with imidacloprid co-treated with Thiabendazole] results in decreased expression of CFL1 mRNA (PMID 33854195)
- [azoxystrobin co-treated with 2-chloro-N-(4-chlorobiphenyl-2-yl)nicotinamide co-treated with Chlorpyrifos co-treated with Glyphosate co-treated with imidacloprid co-treated with Thiabendazole] results in decreased expression of CHCHD10 mRNA (PMID 33854195)
- [azoxystrobin co-treated with 2-chloro-N-(4-chlorobiphenyl-2-yl)nicotinamide co-treated with Chlorpyrifos co-treated with Glyphosate co-treated with imidacloprid co-treated with Thiabendazole] results in increased expression of CHEK2 mRNA (PMID 33854195)
- [azoxystrobin co-treated with 2-chloro-N-(4-chlorobiphenyl-2-yl)nicotinamide co-treated with Chlorpyrifos co-treated with Glyphosate co-treated with imidacloprid co-treated with Thiabendazole] results in increased expression of CIRBP mRNA (PMID 33854195)
- [azoxystrobin co-treated with 2-chloro-N-(4-chlorobiphenyl-2-yl)nicotinamide co-treated with Chlorpyrifos co-treated with Glyphosate co-treated with imidacloprid co-treated with Thiabendazole] results in increased expression of CLCF1 mRNA (PMID 33854195)
- [azoxystrobin co-treated with 2-chloro-N-(4-chlorobiphenyl-2-yl)nicotinamide co-treated with Chlorpyrifos co-treated with Glyphosate co-treated with imidacloprid co-treated with Thiabendazole] results in increased expression of CLEC2G mRNA (PMID 33854195)
- [azoxystrobin co-treated with 2-chloro-N-(4-chlorobiphenyl-2-yl)nicotinamide co-treated with Chlorpyrifos co-treated with Glyphosate co-treated with imidacloprid co-treated with Thiabendazole] results in decreased expression of CLU mRNA (PMID 33854195)
- [azoxystrobin co-treated with 2-chloro-N-(4-chlorobiphenyl-2-yl)nicotinamide co-treated with Chlorpyrifos co-treated with Glyphosate co-treated with imidacloprid co-treated with Thiabendazole] results in decreased expression of CNDP2 mRNA (PMID 33854195)
- [azoxystrobin co-treated with 2-chloro-N-(4-chlorobiphenyl-2-yl)nicotinamide co-treated with Chlorpyrifos co-treated with Glyphosate co-treated with imidacloprid co-treated with Thiabendazole] results in decreased expression of CPT2 mRNA (PMID 33854195)
- [azoxystrobin co-treated with 2-chloro-N-(4-chlorobiphenyl-2-yl)nicotinamide co-treated with Chlorpyrifos co-treated with Glyphosate co-treated with imidacloprid co-treated with Thiabendazole] results in decreased expression of CRY1 mRNA (PMID 33854195)
- [azoxystrobin co-treated with 2-chloro-N-(4-chlorobiphenyl-2-yl)nicotinamide co-treated with Chlorpyrifos co-treated with Glyphosate co-treated with imidacloprid co-treated with Thiabendazole] results in increased expression of CSPP1 mRNA (PMID 33854195)
- [azoxystrobin co-treated with 2-chloro-N-(4-chlorobiphenyl-2-yl)nicotinamide co-treated with Chlorpyrifos co-treated with Glyphosate co-treated with imidacloprid co-treated with Thiabendazole] results in increased expression of CSRNP1 mRNA (PMID 33854195)
- [azoxystrobin co-treated with 2-chloro-N-(4-chlorobiphenyl-2-yl)nicotinamide co-treated with Chlorpyrifos co-treated with Glyphosate co-treated with imidacloprid co-treated with Thiabendazole] results in decreased methylation of CTH gene (PMID 33854195)
- [azoxystrobin co-treated with 2-chloro-N-(4-chlorobiphenyl-2-yl)nicotinamide co-treated with Chlorpyrifos co-treated with Glyphosate co-treated with imidacloprid co-treated with Thiabendazole] results in increased expression of CTNNAL1 mRNA (PMID 33854195)
- [azoxystrobin co-treated with 2-chloro-N-(4-chlorobiphenyl-2-yl)nicotinamide co-treated with Chlorpyrifos co-treated with Glyphosate co-treated with imidacloprid co-treated with Thiabendazole] results in increased expression of CUX2 mRNA (PMID 33854195)
- [azoxystrobin co-treated with 2-chloro-N-(4-chlorobiphenyl-2-yl)nicotinamide co-treated with Chlorpyrifos co-treated with Glyphosate co-treated with imidacloprid co-treated with Thiabendazole] results in decreased expression of CYP2C22 mRNA (PMID 33854195)
- [azoxystrobin co-treated with 2-chloro-N-(4-chlorobiphenyl-2-yl)nicotinamide co-treated with Chlorpyrifos co-treated with Glyphosate co-treated with imidacloprid co-treated with Thiabendazole] results in decreased expression of CYP4A1 mRNA (PMID 33854195)
- [azoxystrobin co-treated with 2-chloro-N-(4-chlorobiphenyl-2-yl)nicotinamide co-treated with Chlorpyrifos co-treated with Glyphosate co-treated with imidacloprid co-treated with Thiabendazole] results in decreased expression of CYP4F1 mRNA (PMID 33854195)
- [azoxystrobin co-treated with 2-chloro-N-(4-chlorobiphenyl-2-yl)nicotinamide co-treated with Chlorpyrifos co-treated with Glyphosate co-treated with imidacloprid co-treated with Thiabendazole] results in increased expression of CYTIP mRNA (PMID 33854195)
- [azoxystrobin co-treated with 2-chloro-N-(4-chlorobiphenyl-2-yl)nicotinamide co-treated with Chlorpyrifos co-treated with Glyphosate co-treated with imidacloprid co-treated with Thiabendazole] results in increased expression of DBP mRNA (PMID 33854195)
- [azoxystrobin co-treated with 2-chloro-N-(4-chlorobiphenyl-2-yl)nicotinamide co-treated with Chlorpyrifos co-treated with Glyphosate co-treated with imidacloprid co-treated with Thiabendazole] results in increased expression of DCLRE1C mRNA (PMID 33854195)
- [azoxystrobin co-treated with 2-chloro-N-(4-chlorobiphenyl-2-yl)nicotinamide co-treated with Chlorpyrifos co-treated with Glyphosate co-treated with imidacloprid co-treated with Thiabendazole] results in increased expression of DDX20 mRNA (PMID 33854195)
- [azoxystrobin co-treated with 2-chloro-N-(4-chlorobiphenyl-2-yl)nicotinamide co-treated with Chlorpyrifos co-treated with Glyphosate co-treated with imidacloprid co-treated with Thiabendazole] results in increased expression of DDX5 mRNA (PMID 33854195)
- [azoxystrobin co-treated with 2-chloro-N-(4-chlorobiphenyl-2-yl)nicotinamide co-treated with Chlorpyrifos co-treated with Glyphosate co-treated with imidacloprid co-treated with Thiabendazole] results in increased expression of DFFB mRNA (PMID 33854195)
- [azoxystrobin co-treated with 2-chloro-N-(4-chlorobiphenyl-2-yl)nicotinamide co-treated with Chlorpyrifos co-treated with Glyphosate co-treated with imidacloprid co-treated with Thiabendazole] results in increased methylation of DLG2 gene (PMID 33854195)
- [azoxystrobin co-treated with 2-chloro-N-(4-chlorobiphenyl-2-yl)nicotinamide co-treated with Chlorpyrifos co-treated with Glyphosate co-treated with imidacloprid co-treated with Thiabendazole] results in increased expression of DLL1 mRNA (PMID 33854195)
- [azoxystrobin co-treated with 2-chloro-N-(4-chlorobiphenyl-2-yl)nicotinamide co-treated with Chlorpyrifos co-treated with Glyphosate co-treated with imidacloprid co-treated with Thiabendazole] results in increased methylation of DMRT3 gene (PMID 33854195)
- [azoxystrobin co-treated with 2-chloro-N-(4-chlorobiphenyl-2-yl)nicotinamide co-treated with Chlorpyrifos co-treated with Glyphosate co-treated with imidacloprid co-treated with Thiabendazole] results in decreased expression of DNAJB1 mRNA (PMID 33854195)
- [azoxystrobin co-treated with 2-chloro-N-(4-chlorobiphenyl-2-yl)nicotinamide co-treated with Chlorpyrifos co-treated with Glyphosate co-treated with imidacloprid co-treated with Thiabendazole] results in decreased expression of DNAJB9 mRNA (PMID 33854195)
- [azoxystrobin co-treated with 2-chloro-N-(4-chlorobiphenyl-2-yl)nicotinamide co-treated with Chlorpyrifos co-treated with Glyphosate co-treated with imidacloprid co-treated with Thiabendazole] results in decreased expression of DPP4 mRNA (PMID 33854195)
- [azoxystrobin co-treated with 2-chloro-N-(4-chlorobiphenyl-2-yl)nicotinamide co-treated with Chlorpyrifos co-treated with Glyphosate co-treated with imidacloprid co-treated with Thiabendazole] results in increased expression of DUSP1 mRNA (PMID 33854195)
- [azoxystrobin co-treated with 2-chloro-N-(4-chlorobiphenyl-2-yl)nicotinamide co-treated with Chlorpyrifos co-treated with Glyphosate co-treated with imidacloprid co-treated with Thiabendazole] results in increased methylation of DUSP5 gene (PMID 33854195)
- [azoxystrobin co-treated with 2-chloro-N-(4-chlorobiphenyl-2-yl)nicotinamide co-treated with Chlorpyrifos co-treated with Glyphosate co-treated with imidacloprid co-treated with Thiabendazole] results in increased expression of DUSP6 mRNA (PMID 33854195)
- [azoxystrobin co-treated with 2-chloro-N-(4-chlorobiphenyl-2-yl)nicotinamide co-treated with Chlorpyrifos co-treated with Glyphosate co-treated with imidacloprid co-treated with Thiabendazole] results in increased methylation of DZIP1L gene (PMID 33854195)
- [azoxystrobin co-treated with 2-chloro-N-(4-chlorobiphenyl-2-yl)nicotinamide co-treated with Chlorpyrifos co-treated with Glyphosate co-treated with imidacloprid co-treated with Thiabendazole] results in decreased expression of EMILIN1 mRNA (PMID 33854195)
- [azoxystrobin co-treated with 2-chloro-N-(4-chlorobiphenyl-2-yl)nicotinamide co-treated with Chlorpyrifos co-treated with Glyphosate co-treated with imidacloprid co-treated with Thiabendazole] results in decreased expression of ENPP3 mRNA (PMID 33854195)
- [azoxystrobin co-treated with 2-chloro-N-(4-chlorobiphenyl-2-yl)nicotinamide co-treated with Chlorpyrifos co-treated with Glyphosate co-treated with imidacloprid co-treated with Thiabendazole] results in decreased methylation of EPB41L3 gene (PMID 33854195)
- [azoxystrobin co-treated with 2-chloro-N-(4-chlorobiphenyl-2-yl)nicotinamide co-treated with Chlorpyrifos co-treated with Glyphosate co-treated with imidacloprid co-treated with Thiabendazole] results in increased expression of EPM2AIP1 mRNA (PMID 33854195)
- [azoxystrobin co-treated with 2-chloro-N-(4-chlorobiphenyl-2-yl)nicotinamide co-treated with Chlorpyrifos co-treated with Glyphosate co-treated with imidacloprid co-treated with Thiabendazole] results in increased expression of ERF mRNA (PMID 33854195)
- [azoxystrobin co-treated with 2-chloro-N-(4-chlorobiphenyl-2-yl)nicotinamide co-treated with Chlorpyrifos co-treated with Glyphosate co-treated with imidacloprid co-treated with Thiabendazole] results in decreased expression of ESD mRNA (PMID 33854195)
- [azoxystrobin co-treated with 2-chloro-N-(4-chlorobiphenyl-2-yl)nicotinamide co-treated with Chlorpyrifos co-treated with Glyphosate co-treated with imidacloprid co-treated with Thiabendazole] results in increased expression of FAM135A mRNA (PMID 33854195)
- [azoxystrobin co-treated with 2-chloro-N-(4-chlorobiphenyl-2-yl)nicotinamide co-treated with Chlorpyrifos co-treated with Glyphosate co-treated with imidacloprid co-treated with Thiabendazole] results in increased methylation of FAM177A1 gene (PMID 33854195)
- [azoxystrobin co-treated with 2-chloro-N-(4-chlorobiphenyl-2-yl)nicotinamide co-treated with Chlorpyrifos co-treated with Glyphosate co-treated with imidacloprid co-treated with Thiabendazole] results in increased expression of FAM204A mRNA (PMID 33854195)
- [azoxystrobin co-treated with 2-chloro-N-(4-chlorobiphenyl-2-yl)nicotinamide co-treated with Chlorpyrifos co-treated with Glyphosate co-treated with imidacloprid co-treated with Thiabendazole] results in increased methylation of FAM53A gene (PMID 33854195)
- [azoxystrobin co-treated with 2-chloro-N-(4-chlorobiphenyl-2-yl)nicotinamide co-treated with Chlorpyrifos co-treated with Glyphosate co-treated with imidacloprid co-treated with Thiabendazole] results in decreased expression of FICD mRNA (PMID 33854195)
- [azoxystrobin co-treated with 2-chloro-N-(4-chlorobiphenyl-2-yl)nicotinamide co-treated with Chlorpyrifos co-treated with Glyphosate co-treated with imidacloprid co-treated with Thiabendazole] results in decreased expression of FKBP4 mRNA (PMID 33854195)
- [azoxystrobin co-treated with 2-chloro-N-(4-chlorobiphenyl-2-yl)nicotinamide co-treated with Chlorpyrifos co-treated with Glyphosate co-treated with imidacloprid co-treated with Thiabendazole] results in decreased methylation of FKBP5 gene (PMID 33854195)
- [azoxystrobin co-treated with 2-chloro-N-(4-chlorobiphenyl-2-yl)nicotinamide co-treated with Chlorpyrifos co-treated with Glyphosate co-treated with imidacloprid co-treated with Thiabendazole] results in increased expression of FMN1 mRNA (PMID 33854195)
- [azoxystrobin co-treated with 2-chloro-N-(4-chlorobiphenyl-2-yl)nicotinamide co-treated with Chlorpyrifos co-treated with Glyphosate co-treated with imidacloprid co-treated with Thiabendazole] results in increased expression of FRMD4B mRNA (PMID 33854195)
- [azoxystrobin co-treated with 2-chloro-N-(4-chlorobiphenyl-2-yl)nicotinamide co-treated with Chlorpyrifos co-treated with Glyphosate co-treated with imidacloprid co-treated with Thiabendazole] results in increased expression of FZD6 mRNA (PMID 33854195)
- [azoxystrobin co-treated with 2-chloro-N-(4-chlorobiphenyl-2-yl)nicotinamide co-treated with Chlorpyrifos co-treated with Glyphosate co-treated with imidacloprid co-treated with Thiabendazole] results in increased expression of GADD45G mRNA (PMID 33854195)
- [azoxystrobin co-treated with 2-chloro-N-(4-chlorobiphenyl-2-yl)nicotinamide co-treated with Chlorpyrifos co-treated with Glyphosate co-treated with imidacloprid co-treated with Thiabendazole] results in decreased expression of GATD3A mRNA (PMID 33854195)
- [azoxystrobin co-treated with 2-chloro-N-(4-chlorobiphenyl-2-yl)nicotinamide co-treated with Chlorpyrifos co-treated with Glyphosate co-treated with imidacloprid co-treated with Thiabendazole] results in increased expression of GDF15 mRNA (PMID 33854195)
- [azoxystrobin co-treated with 2-chloro-N-(4-chlorobiphenyl-2-yl)nicotinamide co-treated with Chlorpyrifos co-treated with Glyphosate co-treated with imidacloprid co-treated with Thiabendazole] results in increased expression of GIN1 mRNA (PMID 33854195)
- [azoxystrobin co-treated with 2-chloro-N-(4-chlorobiphenyl-2-yl)nicotinamide co-treated with Chlorpyrifos co-treated with Glyphosate co-treated with imidacloprid co-treated with Thiabendazole] results in increased expression of GIT2 mRNA (PMID 33854195)
- [azoxystrobin co-treated with 2-chloro-N-(4-chlorobiphenyl-2-yl)nicotinamide co-treated with Chlorpyrifos co-treated with Glyphosate co-treated with imidacloprid co-treated with Thiabendazole] results in decreased expression of GLB1 mRNA (PMID 33854195)
- [azoxystrobin co-treated with 2-chloro-N-(4-chlorobiphenyl-2-yl)nicotinamide co-treated with Chlorpyrifos co-treated with Glyphosate co-treated with imidacloprid co-treated with Thiabendazole] results in increased expression of GNPDA2 mRNA (PMID 33854195)
- [azoxystrobin co-treated with 2-chloro-N-(4-chlorobiphenyl-2-yl)nicotinamide co-treated with Chlorpyrifos co-treated with Glyphosate co-treated with imidacloprid co-treated with Thiabendazole] results in increased expression of GPRASP3 mRNA (PMID 33854195)
